Reaction catalysed:
- 5-aminolevulinate + pyruvate = 4,5-dioxopentanoate + L-alanine
Rhea reactions: 5-aminolevulinate + pyruvate = 4,5-dioxopentanoate + L-alanine (RHEA:12480)

This is EC 2.6.1.43, aminolevulinate transaminase.
Other names: aminolevulinate aminotransferase
Class: Transferases (EC 2.-.-.-) > Transferring nitrogenous groups (EC 2.6.-.-) > Transaminases (EC 2.6.1.-)
